Vmn1r23 (MGI:MGI:2159460)
GO-CAM causal activity model. Organism: Mus musculus.

Annotated activities:
- Vmn1r23 acts causally upstream of or within response to pheromone [sequence similarity: PMID 11802169]
- Vmn1r23 has pheromone binding [sequence similarity: PMID 11802169]
- Vmn1r23 has pheromone receptor activity [sequence similarity: PMID 11802169]
Other statements:
- Vmn1r23 (located in plasma membrane) [sequence similarity: PMID 11802169]